Plac1 mouse PMID:29632317
GO-CAM causal activity model. Organism: Mus musculus.
Gene products: Plac1

Steps, upstream to downstream:
1. activity of Plac1 [mutant phenotype: PMID 29632317]
   is causally upstream of or within step 2 (immune response) [mutant phenotype: PMID 29632317]
2. immune response
   mammary carcinoma cells
3. activity of Plac1 [mutant phenotype: PMID 29632317]
   is causally upstream of or within step 4 (tolerance induction dependent upon immune response) [mutant phenotype: PMID 29632317]
4. tolerance induction dependent upon immune response
   mammary carcinoma cells
5. activity of Plac1 [mutant phenotype: PMID 29632317]
   is causally upstream of or within step 6 (gene expression) [mutant phenotype: PMID 29632317]
6. gene expression
   mammary carcinoma cells